Urea degradation in Frankia casuarinae (strain DSM 45818 / CECT 9043 / HFP020203 / CcI3)

Class: Nitrogen metabolism

Sub-pathway: CO(2) and NH(3) from urea (urease route)
Step 1 of 1: Urease subunit gamma, gene ureA (Francci3_0834), UniProt Q2JES4, EC 3.5.1.5
  urea + 2 H2O + H(+) = hydrogencarbonate + 2 NH4(+) [RHEA:20557]
  Location: Cytoplasm
  Evidence for the pathway: by sequence model
Step 1 of 1: Urease subunit beta, gene ureB (Francci3_0833), UniProt Q2JES5, EC 3.5.1.5
  urea + 2 H2O + H(+) = hydrogencarbonate + 2 NH4(+) [RHEA:20557]
  Location: Cytoplasm
  Evidence for the pathway: by sequence model
Step 1 of 1: Urease subunit alpha, gene ureC (Francci3_0832), UniProt Q2JES6, EC 3.5.1.5
  urea + 2 H2O + H(+) = hydrogencarbonate + 2 NH4(+) [RHEA:20557]
  Cofactors: Ni cation
  Location: Cytoplasm
  Evidence for the pathway: by sequence model
